Class: enzyme

Ligands:
1. AD015 (inhibitor, inhibition; pIC50 8.1; human; PMID 40168649)
2. KC-12615 (inhibitor, inhibition; pIC50 8.4; human; PMID 22480516)
3. candoxatril (inhibitor, inhibition; human)
4. candoxatrilat (inhibitor, inhibition; pIC50 7.6; human; PMID 10669559)
5. compound 1a [PMID: 25692029] (inhibitor, inhibition; pKi 8.9; human; PMID 25692029, 11585456)
6. compound 1b [PMID: 18078750] (inhibitor, inhibition; pKi 8.9; human; PMID 18078750)
7. daglutril (inhibitor, inhibition; human)
8. fasidotril (inhibitor, inhibition; human)
9. fasidotrilat (inhibitor, inhibition; pKi 8.3; human; PMID 16789889)
10. kelatorphan (inhibitor, inhibition; pKi 8.8; human; PMID 11585456)
11. phosphoramidon (inhibitor, inhibition; pKi 8.4; rat; PMID 2993614)
12. sacubitrilat (inhibitor, inhibition, selective; pIC50 8.1; human)
13. thiorphan (inhibitor, inhibition, selective; human)

Target: Neutral endopeptidase
Family: M13: Neprilysin
Genes: human MME; mouse Mme; rat Mme